MNXR99340: Beta oxidation of long chain fatty acid

Reaction: 9 NADH + 10 acetyl-CoA + 5 FADH2 + 19 H(+) = (5Z,8Z,11Z,14Z)-eicosatetraenoyl-CoA + 5 FAD + 9 CoA + 9 NAD(+) + 9 H2O
Mass and charge balanced.
Compounds:
- NADH (MNXM10; chebi:57945), C21H27N7O14P2, charge -2, SMILES NC(=O)C1=CN([C@@H]2O[C@H](COP(=O)([O-])OP(=O)([O-])OC[C@H]3O[C@@H](N4C=NC5=C4N=CN=C5N)[C@H](O)[C@@H]3O)[C@@H](O)[C@H]2O)C=CC1
- acetyl-CoA (MNXM1104266; chebi:57288), C23H34N7O17P3S, charge -4, SMILES CC(=O)SCCNC(=O)CCNC(=O)[C@H](O)C(C)(C)COP(=O)([O-])OP(=O)([O-])OC[C@H]1O[C@@H](N2C=NC3=C2N=CN=C3N)[C@H](O)[C@@H]1OP(=O)([O-])[O-]
- FADH2 (MNXM1105762; chebi:58307), C27H33N9O15P2, charge -2, SMILES CC1=CC2=C(C=C1C)N(C[C@H](O)[C@H](O)[C@H](O)COP(=O)([O-])OP(=O)([O-])OC[C@H]1O[C@@H](N3C=NC4=C3N=CN=C4N)[C@H](O)[C@@H]1O)C1=C(N2)C(=O)NC(=O)N1
- H(+) (MNXM1; mnx:PROTON), H, charge 1, SMILES [H+]
- (5Z,8Z,11Z,14Z)-eicosatetraenoyl-CoA (MNXM1104493; chebi:57368), C41H62N7O17P3S, charge -4, SMILES CCCCC/C=C\C/C=C\C/C=C\C/C=C\CCCC(=O)SCCNC(=O)CCNC(=O)[C@H](O)C(C)(C)COP(=O)([O-])OP(=O)([O-])OC[C@H]1O[C@@H](N2C=NC3=C2N=CN=C3N)[C@H](O)[C@@H]1OP(=O)([O-])[O-]
- FAD (MNXM1364149; chebi:57692), C27H33N9O15P2, charge 0, SMILES CC1=CC2=C(C=C1C)N(C[C@H](O)[C@H](O)[C@H](O)COP(=O)(O)OP(=O)(O)OC[C@H]1O[C@@H](N3C=NC4=C3N=CN=C4N)[C@H](O)[C@@H]1O)C1=NC(=O)NC(=O)C1=N2
- CoA (MNXM727276; chebi:57287), C21H32N7O16P3S, charge -4, SMILES CC(C)(COP(=O)([O-])OP(=O)([O-])OC[C@H]1O[C@@H](N2C=NC3=C2N=CN=C3N)[C@H](O)[C@@H]1OP(=O)([O-])[O-])[C@@H](O)C(=O)NCCC(=O)NCCS
- NAD(+) (MNXM8; chebi:57540), C21H26N7O14P2, charge -1, SMILES NC(=O)C1=CC=C[N+]([C@@H]2O[C@H](COP(=O)([O-])OP(=O)([O-])OC[C@H]3O[C@@H](N4C=NC5=C4N=CN=C5N)[C@H](O)[C@@H]3O)[C@@H](O)[C@H]2O)=C1
- H2O (WATER; mnx:WATER), H2O, charge 0, SMILES [H]O[H]

The same reaction in each source database:
- BiGG FAOXC204 (Beta oxidation of long chain fatty acid): 10 Acetyl-CoA + 5 Flavin adenine dinucleotide reduced + 9 H+ + 9 Nicotinamide adenine dinucleotide - reduced = 9 Coenzyme A + 5 Flavin adenine dinucleotide oxidized + 9 H2O H2O + 9 Nicotinamide adenine dinucleotide + C20:4-CoA
- VMH FAOXC204: 9 Water + 9 Nicotinamide adenine dinucleotide + 9 Coenzyme A + 5 Flavin adenine dinucleotide oxidized + arachidonoyl-CoA(4-) => 9 h + 9 Nicotinamide adenine dinucleotide - reduced + 10 Acetyl-CoA + 5 Flavin adenine dinucleotide reduced
